Collagen type XX trimer
Organism: Mus musculus
Complex Portal accession: CPX-3003
Also called: Type XX collagen
Assembly: Homotrimer.

May be a fibril-associated collagen with interrupted triple helices (FACIT).

Properties: Triple-helices consisting of about 1000 amino acids per chain forming a coiled coil structure. Each polypeptide forms a left-handed helix in which every third residue, glycine, comes into the centre of the superhelix.

Gene Ontology: extracellular matrix structural constituent (GO:0005201); protein binding, bridging (GO:0030674); collagen type XX trimer (GO:1990319)

Components:
1. Col20a1 (Collagen alpha-1(XX) chain, UniProt Q923P0), 3 copies

Evidence: biological system reconstruction evidence based on inference from background scientific knowledge used in manual assertion (ECO:0005547)
References: PMID 1916105, PMID 17876790